Target: MATN2
Organism: Homo sapiens
Identifier: O00339
Protein name: Matrilin-2

Regulation collected from pathway and interaction resources:
1. ATM (Serine-protein kinase ATM) acts on MATN2 [SPIKE; PMID 17525332]
2. AR (Androgen receptor) regulates transcription of MATN2 [HTRIdb; PMID 20610535]
3. Binding partners, no direction known: ATXN1 [HPRD, SPIKE; PMID 16713569]; COL1A1 [HPRD, SPIKE; PMID 12180907, 16713569]; COL4A1 [HPRD, SPIKE; PMID 12180907, 16713569]; COL4A2 [HPRD, SPIKE; PMID 12180907, 16713569]; COL4A3 [HPRD, SPIKE; PMID 12180907, 16713569]; COL4A4 [HPRD, SPIKE; PMID 12180907, 16713569]; COL4A5 [HPRD, SPIKE; PMID 12180907, 16713569]; COL4A6 [HPRD, SPIKE; PMID 12180907, 16713569]; FBN2 [HPRD, SPIKE; PMID 12180907, 16713569]; FN1 [HPRD, SPIKE; PMID 12180907, 16713569]; MATN1 [HPRD, SPIKE; PMID 11896063, 16713569]; MATN4 [HPRD, SPIKE; PMID 11896063, 16713569]

Intercellular roles and location: ecm, extracellular, secreted